# GCN5-TRRAP histone acetyltransferase complex

Organism: Homo sapiens

## Subunits
Breast cancer type 1 susceptibility protein (BRCA1, UniProt P38398), EC 6.3.2.-. E3 ubiquitin-protein ligase that specifically mediates the formation of 'Lys-6'-linked polyubiquitin chains and plays a central role in DNA repair by facilitating cellular responses to DNA damage. It is unclear whether it also mediates the formation of other types of polyubiquitin chains. The E3 ubiquitin-protein ligase activity is required for its tumor suppressor function. The BRCA1-BARD1 heterodimer coordinates a diverse range of cellular pathways such as DNA damage repair, ubiquitination and transcriptional regulation to maintain genomic stability. Regulates centrosomal microtubule nucleation. Required for normal cell cycle progression from G2 to mitosis. Required for appropriate cell cycle arrests after ionizing irradiation in both the S-phase and the G2 phase of the cell cycle. Involved in transcriptional regulation of P21 in response to DNA damage. Required for FANCD2 targeting to sites of DNA damage. May function as a transcriptional regulator. Inhibits lipid synthesis by binding to inactive phosphorylated ACACA and preventing its dephosphorylation. Contributes to homologous recombination repair (HRR) via its direct interaction with PALB2, fine-tunes recombinational repair partly through its modulatory role in the PALB2-dependent loading of BRCA2-RAD51 repair machinery at DNA breaks. Component of the BRCA1-RBBP8 complex which regulates CHEK1 activation and controls cell cycle G2/M checkpoints on DNA damage via BRCA1-mediated ubiquitination of RBBP8.
Histone acetyltransferase KAT2A (KAT2A, UniProt Q92830), EC 2.3.1.48. Functions as a histone acetyltransferase (HAT) to promote transcriptional activation. Acetylation of histones gives a specific tag for epigenetic transcription activation. Has significant histone acetyltransferase activity with core histones, but not with nucleosome core particles. In case of HIV-1 infection, it is recruited by the viral protein Tat. Regulates Tat's transactivating activity and may help inducing chromatin remodeling of proviral genes. Component of the ATAC complex, a complex with histone acetyltransferase activity on histones H3 and H4.
DNA mismatch repair protein Msh2 (MSH2, UniProt P43246). Component of the post-replicative DNA mismatch repair system (MMR). Forms two different heterodimers: MutS alpha (MSH2-MSH6 heterodimer) and MutS beta (MSH2-MSH3 heterodimer) which binds to DNA mismatches thereby initiating DNA repair. When bound, heterodimers bend the DNA helix and shields approximately 20 base pairs. MutS alpha recognizes single base mismatches and dinucleotide insertion-deletion loops (IDL) in the DNA. MutS beta recognizes larger insertion-deletion loops up to 13 nucleotides long. After mismatch binding, MutS alpha or beta forms a ternary complex with the MutL alpha heterodimer, which is thought to be responsible for directing the downstream MMR events, including strand discrimination, excision, and resynthesis. ATP binding and hydrolysis play a pivotal role in mismatch repair functions. The ATPase activity associated with MutS alpha regulates binding similar to a molecular switch: mismatched DNA provokes ADP-->ATP exchange, resulting in a discernible conformational transition that converts MutS alpha into a sliding clamp capable of hydrolysis-independent diffusion along the DNA backbone. This transition is crucial for mismatch repair. MutS alpha may also play a role in DNA homologous recombination repair. In melanocytes may modulate both UV-B-induced cell cycle regulation and apoptosis.
DNA mismatch repair protein Msh6 (MSH6, UniProt P52701). Component of the post-replicative DNA mismatch repair system (MMR). Heterodimerizes with MSH2 to form MutS alpha, which binds to DNA mismatches thereby initiating DNA repair. When bound, MutS alpha bends the DNA helix and shields approximately 20 base pairs, and recognizes single base mismatches and dinucleotide insertion-deletion loops (IDL) in the DNA. After mismatch binding, forms a ternary complex with the MutL alpha heterodimer, which is thought to be responsible for directing the downstream MMR events, including strand discrimination, excision, and resynthesis. ATP binding and hydrolysis play a pivotal role in mismatch repair functions. The ATPase activity associated with MutS alpha regulates binding similar to a molecular switch: mismatched DNA provokes ADP-->ATP exchange, resulting in a discernible conformational transition that converts MutS alpha into a sliding clamp capable of hydrolysis-independent diffusion along the DNA backbone. This transition is crucial for mismatch repair. MutS alpha may also play a role in DNA homologous recombination repair. Recruited on chromatin in G1 and early S phase via its PWWP domain that specifically binds trimethylated 'Lys-36' of histone H3 (H3K36me3): early recruitment to chromatin to be replicated allowing a quick identification of mismatch repair to initiate the DNA mismatch repair reaction.
Transcription initiation protein SPT3 homolog (SUPT3H, UniProt O75486). Probable transcriptional activator.
Transcriptional adapter 3 (TADA3, UniProt O75528). Functions as a component of the PCAF complex. The PCAF complex is capable of efficiently acetylating histones in a nucleosomal context. The PCAF complex could be considered as the human version of the yeast SAGA complex. Also known as a coactivator for p53/TP53-dependent transcriptional activation. Component of the ATAC complex, a complex with histone acetyltransferase activity on histones H3 and H4.
Transcription initiation factor TFIID subunit 10 (TAF10, UniProt Q12962). TAFs are components of the transcription factor IID (TFIID) complex, PCAF histone acetylase complex and TBP-free TAFII complex (TFTC). TIIFD is a multimeric protein complex that plays a central role in mediating promoter responses to various activators and repressors.
TAF5-like RNA polymerase II p300/CBP-associated factor-associated factor 65 kDa subunit 5L (TAF5L, UniProt O75529). Functions as a component of the PCAF complex. The PCAF complex is capable of efficiently acetylating histones in a nucleosomal context. The PCAF complex could be considered as the human version of the yeast SAGA complex.
Transcription initiation factor TFIID subunit 9 (TAF9, UniProt Q16594). Essential for cell viability. TAF9 and TAF9B are involved in transcriptional activation as well as repression of distinct but overlapping sets of genes. May have a role in gene regulation associated with apoptosis. TAFs are components of the transcription factor IID (TFIID) complex, the TBP-free TAFII complex (TFTC), the PCAF histone acetylase complex and the STAGA transcription coactivator-HAT complex. TFIID or TFTC are essential for the regulation of RNA polymerase II-mediated transcription.
Transformation/transcription domain-associated protein (TRRAP, UniProt Q9Y4A5). Adapter protein, which is found in various multiprotein chromatin complexes with histone acetyltransferase activity (HAT), which gives a specific tag for epigenetic transcription activation. Component of the NuA4 histone acetyltransferase complex which is responsible for acetylation of nucleosomal histones H4 and H2A. Plays a central role in MYC transcription activation, and also participates in cell transformation by MYC. Required for p53/TP53-, E2F1- and E2F4-mediated transcription activation. Also involved in transcription activation mediated by the adenovirus E1A, a viral oncoprotein that deregulates transcription of key genes. Probably acts by linking transcription factors such as E1A, MYC or E2F1 to HAT complexes such as STAGA thereby allowing transcription activation. Probably not required in the steps following histone acetylation in processes of transcription activation. May be required for the mitotic checkpoint and normal cell cycle progression. Component of a SWR1-like complex that specifically mediates the removal of histone H2A.Z/H2AFZ from the nucleosome.